Relations of Homo sapiens NDUFB8 in Comparative Toxicogenomics Database, through Pathway Commons
This database curates links between chemicals and genes. Its gene-to-gene pairs are inferred by rule, often only because both genes are linked to the same chemical, so the cited papers may not show a direct effect.

NDUFB8 has its expression controlled by BACH1 [PMID 36096218]; HMOX1 [PMID 24041027]; MTERF4 [PMID 26102036]; NFE2L2 [PMID 24041027]; PON1 [PMID 21673326].
NDUFB8 has its state changed by AQP7 [PMID 11972053, 32406909]; AQP9 [PMID 11972053, 19341753, 32406909]; AS3MT [PMID 28537708, 32406909]; CTSL [PMID 23968587, 32406909]; GSTO1 [PMID 16930657, 32406909]; PNP [PMID 12928150, 19248796, 32406909]; SLCO1B1 [PMID 16479312, 32406909].
NDUFB8 is affected by 8-bromo-3',5'-cyclic GMP [PMID 24041027]; Arsenic [PMID 16835338]; Delta(9)-tetrahydrocannabinol [PMID 31054322]; LY294002 [PMID 24041027]; N-methyl-4-phenylpyridinium [PMID 26102036]; Resveratrol [PMID 24041027]; Vitamin E [PMID 19244175]; arsenite(3-) [PMID 32406909]; atrazine [PMID 22378314]; benzo[a]pyrene [PMID 27901495]; bisphenol A [PMID 21786754, 30903817]; bisphenol F [PMID 34186270]; cadmium atom [PMID 34416349, 35301059]; chloropicrin [PMID 26352163]; cobalt dichloride [PMID 19376846]; crocidolite asbestos [PMID 29523930]; cyclosporin A [PMID 25562108]; deoxynivalenol [PMID 33890134]; diuron [PMID 35967413]; doxorubicin [PMID 29803840]; flavouring agent [PMID 32783911]; hydrogen peroxide [PMID 18603805]; ivermectin [PMID 32959892]; lead(0) [PMID 36096218]; lipopolysaccharide [PMID 31059760].
NDUFB8 is affected by paracetamol [PMID 31059760]; rotenone [PMID 18191903]; sodium arsenite [PMID 27908234]; telbivudine [PMID 37659625]; thapsigargin [PMID 22378314]; tunicamycin [PMID 22378314].
NDUFB8 is in a complex with G3BP1.